A KEGG ortholog group

[Functional classification]
KEGG Orthology (KO) > Not Included in Pathway or Brite > Unclassified: signaling and cellular processes > Transport

The ortholog described above: betaine/carnitine transporter, BCCT family
KEGG ortholog K03451
Symbol: TC.BCT

[Genes in model organisms]
Escherichia coli K-12 MG1655: yeaV

[Cross-references]
COG: COG1292
TC: 2.A.15
